Relations of Homo sapiens FREM3 in Comparative Toxicogenomics Database, through Pathway Commons
Pathway Commons computed the links between genes from records about chemicals. Many just mean that two genes share a chemical or a treatment in the cited papers.

FREM3 has its state changed by CXCL8 [PMID 25435355, 28238931]; HSPA1A [PMID 25435355, 31730894].
FREM3 is affected by 4,4'-sulfonyldiphenol [PMID 31601247]; Delta(9)-tetrahydrocannabinol [PMID 29691375]; benzo[a]pyrene [PMID 25435355, 27901495]; methylmercury chloride [PMID 28001369].